Uchl1 (MGI:MGI:103149)
GO-CAM causal activity model. Organism: Mus musculus.

Annotated activities:
- Uchl1 has cysteine-type deubiquitinase activity [PMID 12913066]
- Uchl1 acts causally upstream of or within cell population proliferation (occurs in testis; acts on population of primary spermatocyte) [PMID 12638230]
- Uchl1 acts causally upstream of or within muscle cell development [PMID 8007658]
- Uchl1 acts causally upstream of or within response to ischemia (occurs in retina) [PMID 14695319]
- Uchl1 acts causally upstream of or within axonal transport of mitochondrion (occurs in sensory neuron; occurs in gracilis muscle) [PMID 2558488]
- Uchl1 acts causally upstream of or within cell population proliferation (occurs in testis; acts on population of spermatogonium) [PMID 12638230]
- Uchl1 acts causally upstream of or within neuromuscular process [PMID 3340629]
- Uchl1 acts causally upstream of or within axon target recognition (occurs in gracilis muscle) [PMID 8474599]
- Uchl1 acts causally upstream of or within eating behavior [PMID 11555633]
- Uchl1 acts causally upstream of or within adult walking behavior [PMID 11555633]
- Uchl1 acts causally upstream of or within axonogenesis (occurs in gracilis muscle; occurs in sensory neuron) [PMID 1630580]
- Uchl1 has ubiquitin binding [PMID 12913066]
Other statements:
- Uchl1 (located in axon (part of bladder; part of sensory neuron)) [PMID 11466438]
- Uchl1 (located in axon (part of circumvallate papillae; part of neuron)) [PMID 8896700]
- Uchl1 (located in axon (part of lower jaw tooth; part of peripheral nervous system neuron)) [PMID 12107488]
- Uchl1 (located in axon (part of mandible primordium; part of peripheral nervous system neuron)) [PMID 12107488]
- Uchl1 (located in axon (part of neuron; part of carotid body)) [PMID 12074562]
- Uchl1 (located in axon (part of neuron; part of circumvallate papillae)) [PMID 8896700]
- Uchl1 (located in axon (part of neuron; part of tongue epithelium)) [PMID 12866128]
- Uchl1 (located in axon (part of peripheral nervous system neuron; part of maxillary process epithelium)) [PMID 12107488]
- Uchl1 (located in axon (part of peripheral nervous system; part of peripheral nervous system neuron)) [PMID 14973275]
- Uchl1 (located in axon (part of trachea)) [PMID 21606356]
- Uchl1 (located in axon (part of upper jaw tooth; part of peripheral nervous system neuron)) [PMID 12107488]
- Uchl1 (located in cytosol (part of fibroblast)) [PMID 12913066]
- Uchl1 (located in neuron projection terminus) [PMID 24760869]
- Uchl1 (located in neuronal cell body (part of nasal cavity respiratory epithelium)) [PMID 23284756]
- Uchl1 (located in neuronal cell body (part of neuron; part of dorsal root ganglion)) [PMID 11549719]
- Uchl1 (located in neuronal cell body (part of neuron; part of trigeminal nerve)) [PMID 11549719]